MNXR170921: reaction in the MetaNetX namespace

Reaction: reduced [NADH--hemoprotein reductase] (MNXM1090992) + anisole (MNXM4470) + O2 (MNXM735438) = oxidized [NADH--hemoprotein reductase] (MNXM1090993) + formaldehyde (MNXM1364673) + phenol (MNXM320) + H2O (WATER)
Not balanced or not checked.

The same reaction in each source database:
- Rhea 57428: anisole + reduced [NADH--hemoprotein reductase] + O2 = oxidized [NADH--hemoprotein reductase] + phenol + formaldehyde + H2O + H(+)
